Possible Homo sapiens genes, matched automatically to the figure's text: IRS1, ZFR2, BAD, PTEN, MIR335, BNIP3L, MIR150, CTNNB1, RHO, CDC42, CXCR4, XIAP, TNF, IRAK4, MYD88, APC

Caption: A brief overview of the changes in miRNAs due to Helicobacter pylori infection and the proteins and genes targeted by these miRNAs. The figure illustrates the molecular interactions between Helicobacter pylori infection and host cell signaling pathways that contribute to the development of gastric cancer. H. pylori virulence factors, such as CagA and VacA, interfere with normal cellular processes by disrupting key intracellular signaling cascades. This disruption affects a range of microRNAs, including miR-21, miR-34a, miR-145, miR-375, miR-429, and miR-99b, which in turn regulate critical processes such as cell proliferation, apoptosis, autophagy, and inflammation. The Wnt/β-catenin pathway is one of the key pathways impacted, with miRNAs such as miR-34a and miR-21 downregulating tumor suppressors such as E-cadherin, leading to the accumulation of β-catenin and promoting oncogenesis. Another significant pathway affected is the PI3K/Akt/mTOR pathway, regulated by miR-99b and miR-335, which influence cell survival and proliferation. Downregulation of these miRNAs leads to unchecked cell growth and cancer progression. Additionally, the MAPK pathway is influenced by H. pylori's CagA protein, with miRNAs such as miR-21 and miR-222 promoting oncogenic signaling through Ras-Raf-MEK-ERK, driving increased cell proliferation. H. pylori also impact the NF-κB pathway, with miRNAs such as miR-155 and miR-429 modulating NF-κB, a key regulator of inflammation. Activation of NF-κB by H. pylori leads to the production of inflammatory cytokines, contributing to chronic inflammation and cancer progression. Apoptosis regulation is another critical aspect affected by miRNAs such as miR-145 and miR-15/16, which target antiapoptotic proteins such as Bcl-2 and Mcl-1. These proteins are regulated by H. pylori virulence factors, particularly CagA. Dysregulation of these miRNAs results in decreased apoptosis and enhanced cell survival, promoting oncogenesis. Overall, the interplay between H. pylori, miRNAs, and these key signaling pathways demonstrates the central role of miRNAs as both tumor suppressors and oncogenes in gastric cancer. miRNAs such as miR-21, miR-34a, miR-145, and miR-375 emerge as potential biomarkers for early detection and therapeutic targets to control the progression of H. pylori-induced gastric cancer
Paper: MicroRNA-Mediated Regulatory Networks in Helicobacter pylori–Associated Gastric Cancer. Omid Karimdadi Sariani, et al. Biochem Res Int. 2025;2025(NA). PMC12674886, F2
Pathway figure: Brief overview of the changes in miRNAs due to Helicobacter pylori infection and the proteins and genes targeted by these miRNAs
